transcription factor E3
KEGG ortholog K09105
Symbol: TFE3

Pathways:
  Mitophagy - animal (map04137)
  Lysosome (map04142)
  Transcriptional misregulation in cancer (map05202)
  Renal cell carcinoma (map05211)

Diseases:
  Renal cell carcinoma (H00021)
  Alveolar soft part sarcoma (H00051)
  X-linked syndromic intellectual developmental disorder (H00658)

Functional classification:
  KEGG Orthology (KO) > Brite Hierarchies > Protein families: genetic information processing > Transcription factors
  Transcription factors > Eukaryotic type > Basic helix-loop-helix/leucine zipper (bHLH-ZIP) > Ubiquitous bHLH-ZIP factors

Genes in model organisms:
  Homo sapiens (human): TFE3
  Mus musculus (house mouse): Tfe3
  Rattus norvegicus (rat): Tfe3
  Danio rerio (zebrafish): tfe3a, tfe3b

References:
  Skalsky YM et al. PRCC, the commonest TFE3 fusion partner in papillary renal carcinoma is associated with pre-mRNA splicing factors. Oncogene 20:178-87 (2001) doi:10.1038/sj.onc.1204056
  Beckmann H et al. TFE3: a helix-loop-helix protein that activates transcription through the immunoglobulin enhancer muE3 motif. Genes Dev 4:167-79 (1990) PMID:2338243
